beta-D-4-deoxy-Delta4-GlcAp-(1->4)-beta-D-Glcp-(1->4)-alpha-L-Rhap-(1->3)-beta-D-Glcp beta-D-4-deoxy-Delta4-GlcAp hydrolase
KEGG reaction R09831

Equation
beta-D-4-Deoxy-Delta4-GlcA-(1->4)-beta-D-Glc-(1->4)-alpha-L-Rha-(1->3)-D-Glc + H2O <=> 5-Dehydro-4-deoxy-D-glucuronate + beta-D-Glc-(1->4)-alpha-L-Rha-(1->3)-D-Glc

Compounds
- H2O (C00001, H2O)
- 5-Dehydro-4-deoxy-D-glucuronate (C04053, C6H8O6)
- beta-D-4-Deoxy-Delta4-GlcA-(1->4)-beta-D-Glc-(1->4)-alpha-L-Rha-(1->3)-D-Glc (C19965, C24H38O20)
- beta-D-Glc-(1->4)-alpha-L-Rha-(1->3)-D-Glc (C19966, C18H32O15)

Substrate-product pairs
- beta-D-4-Deoxy-Delta4-GlcA-(1->4)-beta-D-Glc-(1->4)-alpha-L-Rha-(1->3)-D-Glc / beta-D-Glc-(1->4)-alpha-L-Rha-(1->3)-D-Glc (RC00049)
- 5-Dehydro-4-deoxy-D-glucuronate / beta-D-4-Deoxy-Delta4-GlcA-(1->4)-beta-D-Glc-(1->4)-alpha-L-Rha-(1->3)-D-Glc (RC02427)

Enzymes
- gellan tetrasaccharide unsaturated glucuronosyl hydrolase (EC 3.2.1.179)

Cross-references
- RHEA: 31638
